Non-shivering Thermogenesis Signalling Regulation and Potential Therapeutic Applications of Brown Adipose Tissue
Non-shivering Thermogenesis Signalling Regulation and Potential Therapeutic Applications of Brown Adipose Tissue. Zhengyan Zhang, et al. Int J Biol Sci. 2021;17(11):2853-2870. PMC8326120, F2

cGMP-AKT signalling pathway and its signalling networks. Nitric oxide synthases mediate endogenous NO production by converting L-arginine into citrulline. NO activates GCs in adipocytes, thereby increasing the intracellular cGMP concentration which results in AKT phosphorylation and activates lipolysis and UCP1 expression. NP binds to NPR and induces cGMP production, due to its GC activity. PDE also inhibits cGMP and inhibits thermogenesis. NO: nitric oxide; GCs: guanylyl cyclases; cGMP: cyclic guanosine monophosphate; AKT: protein kinase A; NP: natriuretic peptide; NPR: natriuretic peptide receptor

Automatic matches of the figure's words to Homo sapiens gene names (unchecked): GC, UCP1, TG
Automatic matches of the figure's words to Mus musculus gene names (unchecked): Gc, Ucp1, Tg, fa
